Category: EGF
Organism: Homo sapiens
Source: CellChatDB complex, pathway

Members (8):
- AREG, BTC, EGF, EGFR, ERBB4, EREG, HBEGF, TGFA